CD40: pathway-derived functional interactions
Reactome functional interaction network. Organism: Homo sapiens.

CD40 acts on [activation, same complex, same reaction, shared input] TRAF3.
CD40 acts on [activation, same complex, shared input] MAP3K1, TDP2.
CD40 acts on [activation] AKT1, MAP2K4, MAP4K4, MAPK10, MAPK11, MAPK14, MAPK8, MAPK9, STAT5A.
CD40 inhibits (-) [inhibition, same complex, same reaction, shared input] TRAF2.
CD40 inhibits (-) [inhibition, same complex, shared input] TRAF1, TRAF6.
CD40 is acted on by [activation, expression control, inhibition] NFKB1.
CD40 is acted on by [catalysis] ADRM1, PSMA1, PSMA2, PSMA3, PSMA4, PSMA5, PSMA6, PSMA7, PSMB1, PSMB2, PSMB3, PSMB4, PSMB5, PSMB6, PSMB7, PSMC1, PSMC2, PSMC3, PSMC4, PSMC5, PSMC6, PSMD1, PSMD11, PSMD12, PSMD13, PSMD14, PSMD2, PSMD3, PSMD6, PSMD7, PSMD8, SEM1.
CD40 is functionally linked, without direction, to [activation, inhibition] NFKBIA, RELA.
CD40 is functionally linked, without direction, to [same complex, same reaction, shared input] BIRC2, BIRC3, CD40LG, MAP3K14.
CD40 is functionally linked, without direction, to [same complex, shared input] C4BPA, CBLB, CD40 LIGAND.
CD40 is functionally linked, without direction, to [same complex] JAK3.